FOXE3
Organism: Homo sapiens
Identifier: Q13461
Protein name: Forkhead box protein E3

Regulation collected from pathway and interaction resources:
- MAB21L1 (Putative nucleotidyltransferase MAB21L1) activates FOXE3 [SPIKE; PMID 12642482]
- PAX6 (Paired box protein Pax-6) activates FOXE3 [SPIKE; PMID 11980846]
- ZEB2 (Zinc finger E-box-binding homeobox 2) activates FOXE3 [SPIKE; PMID 16162653]
- SMAD9 (SMAD family member 9) induces transcription of FOXE3 [ExTRI, NTNU.Curated; PMID 16162653]
- ZEB2 (Zinc finger E-box-binding homeobox 2) induces transcription of FOXE3 [ExTRI, NTNU.Curated; PMID 16162653]

Intercellular roles and location: intracellular, transmembrane